# MAP kinase kinase MKK2/SSP33 (MKK2, UniProt P32491)

Organism: Saccharomyces cerevisiae S288C
EC: 2.7.12.2

## Function
MAPKK involved in the protein kinase C signaling pathway; involved in control of cell integrity; upon activation by Bck1p phosphorylates downstream target, Slt2p; functionally redundant with Mkk1p; MKK2 has a paralog, MKK1, that arose from the whole genome duplication. - Yeast Genome

## Regulation
Protein SPA2 activates (+) MAP kinase kinase MKK2/SSP33
MAP kinase kinase MKK2/SSP33 activates (+) Phosphorylated mitogen-activated protein kinase SLT2/MPK1
MAP kinase kinase MKK2/SSP33 activates (+) Phosphorylated protein MLP1